RNF133 (Homo sapiens): relations recorded in Comparative Toxicogenomics Database
Pathway Commons computed the links between genes from records about chemicals. Many just mean that two genes share a chemical or a treatment in the cited papers.

RNF133 is affected by 17beta-estradiol [PMID 31614463]; CGP 52608 [PMID 28238834]; Delta(9)-tetrahydrocannabinol [PMID 29691375]; N-Nitrosopyrrolidine [PMID 32234424]; O-methyleugenol [PMID 32234424]; arsenite(3-) [PMID 23974009]; benzo[a]pyrene [PMID 27901495]; valproic acid [PMID 29154799].
RNF133 is in a complex with RORA.